L-ascorbate degradation III (MetaCyc pathway; reactions matched in BKMS-react)

1. dehydroascorbate + dioxygen = cyclic-2,3-O-oxalyl-L-threonate
   enzyme: no enzyme assigned
   note: natural substrates
   ids: MetaCyc RXN-12869
2. cyclic-2,3-O-oxalyl-L-threonate = cyclic- 3,4-O-oxalyl-L-threonate
   enzyme: no enzyme assigned
   note: natural substrates
   ids: MetaCyc RXN-12872
3. cyclic- 3,4-O-oxalyl-L-threonate + H2O = 4-O-oxalyl-L-threonate + H+
   enzyme: no enzyme assigned
   note: natural substrates
   ids: MetaCyc RXN-12873
4. 4-O-oxalyl-L-threonate + H2O = L-threonate + oxalate + H+
   enzyme: no enzyme assigned
   note: natural substrates
   ids: MetaCyc RXN-12874
5. L-threonate = L-tartrate
   enzyme: no enzyme assigned
   note: In many plants |FRAME: L-THREONATE| yields |FRAME: TARTRATE| in vivo |CITS: [16662405]|. At this time nothing is known of the enzyme(s) catalyzing this four-electron oxidation. Theoretically, there could be two H2O2-generating oxidases, with |FRAME: CPD-13061| as intermediate |CITS: [15608627]|.; natural substrates
   ids: MetaCyc RXN-12875
6. 2 L-ascorbate + H2O2 + 2 H+ = L-ascorbate + L-dehydroascorbate + 2 H2O
   enzyme: L-ascorbate peroxidase (EC 1.11.1.11) [Arabidopsis thaliana APX1, APX2, APX3, APX5, APX6, APXS, APXT]
   note: natural substrates
   ids: MetaCyc RXN-12440; BRENDA BR49641
Gene names in square brackets are Swiss-Prot proteins with that EC number.